Pathway figure: Nutraceuticals with anti-cancer stem cell (CSC) potential
Paper: Nanomedicine and nutraceutical-based nanocarriers for specific delivery to cancer stem cells: targeted drug delivery at the STEM frontier. Enas Daoud, et al. Discov Oncol. 2025 Dec;16(NA). PMC12748364, F1

Caption: Nutraceuticals with anti-cancer stem cell (CSC) potential. Natural compounds such as curcumin, resveratrol, sulforaphane, genistein, and EGCG target and suppress CSCs. Their mechanisms involve the inhibition of key oncogenic signaling pathways critical for stemness, including Wnt/β-catenin, PI3K/Akt/mTOR, Notch, and Hedgehog, as well as the modulation of pluripotency factors and regulatory microRNAs. These actions collectively reduce CSC survival, self-renewal, and drug resistance, thereby preventing tumor recurrence
